3-hydroxyisovaleryl-CoA (Homo sapiens): relations recorded in Recon X
Pathway Commons derived these pairs by rule from the database's reactions. Any PMIDs belong to those reactions, and may not test the pair.

3-hydroxyisovaleryl-CoA is produced from 3-methylbut-2-enoyl-CoA(4-); coenzyme A(4-).
3-hydroxyisovaleryl-CoA is used to produce coenzyme A(4-).
3-hydroxyisovaleryl-CoA reacts with (R)-carnitine.